MNXR163430: reaction in the MetaNetX namespace

Reaction: 2-Undecylpyrrole (MNXM1100697) + 4-Methoxy-2,2'-bipyrrole-5-carboxaldehyde (MNXM147387) + ATP (MNXM3) = Undecylprodigiosin (MNXM1364545) + H(+) (MNXM1) + ADP (MNXM40333) + phosphate (MNXM9)
Mass and charge balanced.
Compounds:
- 2-Undecylpyrrole (MNXM1100697; keggC:C21574), C15H27N, charge 0, SMILES CCCCCCCCCCCC1=CC=CN1
- 4-Methoxy-2,2'-bipyrrole-5-carboxaldehyde (MNXM147387; chebi:181942), C10H10N2O2, charge 0, SMILES COC1=C(C=O)NC(C2=CC=CN2)=C1
- ATP (MNXM3; chebi:30616), C10H12N5O13P3, charge -4, SMILES NC1=NC=NC2=C1N=CN2[C@@H]1O[C@H](COP(=O)([O-])OP(=O)([O-])OP(=O)([O-])[O-])[C@@H](O)[C@H]1O
- Undecylprodigiosin (MNXM1364545; keggC:C12023), C25H35N3O, charge 0, SMILES CCCCCCCCCCCC1=CC=C(/C=C2/N=C(C3=CC=CN3)C=C2OC)N1
- H(+) (MNXM1; mnx:PROTON), H, charge 1, SMILES [H+]
- ADP (MNXM40333; chebi:456216), C10H12N5O10P2, charge -3, SMILES NC1=NC=NC2=C1N=CN2[C@@H]1O[C@H](COP(=O)([O-])OP(=O)([O-])[O-])[C@@H](O)[C@H]1O
- phosphate (MNXM9; chebi:43474), HO4P, charge -2, SMILES [H]OP(=O)([O-])[O-]

The same reaction in each source database:
- KEGG R11673: 4-Methoxy-2,2'-bipyrrole-5-carbaldehyde + 2-Undecylpyrrole + ATP <=> Undecylprodigiosin + ADP + Orthophosphate
